Operon: sibE
Species: Escherichia coli K-12 MG1655
Database: RegulonDB 14.5
Location: 3195097-3195240, reverse strand
Promoter sequences: the transcription start is the capital letter

Genes in order:
1. sibE (b4611): small RNA SibE

Transcription units:
- sibE, from promoter sibEp (sigma70), start 0 from sibE, sequence tctcgcttcgtacatggcaggcctattgacgctgttgttttttcaacctagagtaaaggaAcaagggtaagggaggatttc. Strong evidence, PMID 18710431, 32571968.
